Relations of Homo sapiens DAAM1 in Comparative Toxicogenomics Database, through Pathway Commons
Pathway Commons computed the links between genes from records about chemicals. Many just mean that two genes share a chemical or a treatment in the cited papers.

DAAM1 has its expression controlled by TGFB1 [PMID 30165855].
DAAM1 has its state changed by ABCB1 [PMID 25728017, 28903495]; ALAD [PMID 16341691, 19515364, 20510440, 28903495, 30025905, 30081045]; ALDH2 [PMID 28212632, 28903495]; AQP7 [PMID 11972053, 32406909]; AQP9 [PMID 11972053, 19341753, 32406909]; AS3MT [PMID 28537708, 32406909]; BACH1 [PMID 28903495, 36096218]; CTSL [PMID 23968587, 32406909]; GCLM [PMID 25728017, 28903495]; GSTO1 [PMID 16930657, 32406909]; GSTT1 [PMID 25728017, 28903495]; HECTD4 [PMID 28212632, 28903495]; MT2A [PMID 22005883, 28903495]; MYL2 [PMID 28212632, 28903495]; PNP [PMID 12928150, 19248796, 32406909]; SLC11A2 [PMID 25483413, 28903495]; SLC4A7 [PMID 17687451, 28903495]; SLCO1B1 [PMID 16479312, 32406909]; STIM1 [PMID 24953315, 28903495]; TRPC1 [PMID 24953315, 28903495]; VDR [PMID 19515364, 20692022, 23433214, 28903495].
DAAM1 is affected by (-)-demecolcine [PMID 23649840]; (-)-epigallocatechin 3-gallate [PMID 22079256]; 17beta-estradiol [PMID 19167446, 30165855]; 2,3,7,8-tetrachlorodibenzodioxine [PMID 18796159, 19933214, 21215274, 29704546, 33387578]; Arsenic [PMID 32525701]; CH-223191 [PMID 29704546]; FR900359 [PMID 37730182]; Glyphosate [PMID 31295307]; Lactic Acid [PMID 30851411]; N(alpha)-methyl-L-tryptophan [PMID 31054353]; Selenium [PMID 19244175]; Vincristine [PMID 23649840]; Vitamin E [PMID 19244175]; all-trans-retinoic acid [PMID 15498508]; antimycin A [PMID 33512557]; aristolochic acid A [PMID 33212167]; arsenite(3-) [PMID 32406909]; azoxystrobin [PMID 33512557]; benzo[a]pyrene [PMID 27901495]; bisphenol A [PMID 25912373, 31601247, 33221593]; cadmium dichloride [PMID 18560533, 23741332]; caffeine [PMID 35688186]; chromium(6+) [PMID 30690063]; cisplatin [PMID 27392435]; copper(II) sulfate [PMID 19549813].
DAAM1 is affected by coumestrol [PMID 19167446]; crocidolite asbestos [PMID 18687144]; cyclosporin A [PMID 25562108]; deguelin [PMID 33512557]; fenpyroximate [PMID 33512557]; fulvestrant [PMID 31601247]; lead(0) [PMID 28903495]; methylmercury chloride [PMID 28001369]; paracetamol [PMID 21420995, 33387578]; picoxystrobin [PMID 33512557]; potassium chromate [PMID 22079256, 22714537]; pyrimidifen [PMID 33512557]; rigosertib [PMID 22351695]; rotenone [PMID 33512557]; sunitinib [PMID 31533062]; tamibarotene [PMID 15498508]; tebufenpyrad [PMID 33512557]; thifluzamide [PMID 33512557]; trichostatin A [PMID 24935251, 28542535]; urethane [PMID 28818685]; valproic acid [PMID 19101580].
DAAM1 is in a complex with G3BP1.